One subsystem of OptFlux repository model iOD907, a genome-scale metabolic model of Kluyveromyces lactis NRRL Y-1140: 6 reactions and 1 gene.

1. R02235 C3 (Dihydrofolate+NAD+<=>Folate+NADH+H+), EC 1.5.1.3
   C00415 Dihydrofolate + C00003 NAD+ <-> C00504 Folate + C00004 NADH + C00080 H+  (cytoplasmic)
   Genes: DFR1_KLULA_KLLA0D07458g

2. R00937 C3 (Folate+2NADH+2H+=>Tetrahydrofolate+2NAD+), EC 1.5.1.3
   C00504 Folate + 2 C00004 NADH + 2 C00080 H+ -> 2 C00003 NAD+ + C00101 Tetrahydrofolate  (cytoplasmic)
   Genes: DFR1_KLULA_KLLA0D07458g

3. R00936 C3 (Dihydrofolate+NADH+H+=>Tetrahydrofolate+NAD+), EC 1.5.1.3
   C00415 Dihydrofolate + C00004 NADH + C00080 H+ -> C00003 NAD+ + C00101 Tetrahydrofolate  (cytoplasmic)
   Genes: DFR1_KLULA_KLLA0D07458g

4. R00940 C3 (Folate+2NADPH+2H+=>Tetrahydrofolate+2NADP+), EC 1.5.1.3
   C00504 Folate + 2 C00005 NADPH + 2 C00080 H+ -> 2 C00006 NADP+ + C00101 Tetrahydrofolate  (cytoplasmic)
   Genes: DFR1_KLULA_KLLA0D07458g

5. R02236 C3 (Dihydrofolate+NADP+<=>Folate+NADPH+H+), EC 1.5.1.3
   C00415 Dihydrofolate + C00006 NADP+ <-> C00504 Folate + C00005 NADPH + C00080 H+  (cytoplasmic)
   Genes: DFR1_KLULA_KLLA0D07458g

6. R00939 C3 (Dihydrofolate+NADPH+H+=>Tetrahydrofolate+NADP+), EC 1.5.1.3
   C00005 NADPH + C00415 Dihydrofolate + C00080 H+ -> C00006 NADP+ + C00101 Tetrahydrofolate  (cytoplasmic)
   Genes: DFR1_KLULA_KLLA0D07458g

Subsystem: Folate biosynthesis and One carbon pool by folate